Transcription factor: ASCL4 (achaete-scute family bHLH transcription factor 4)
Species: Homo sapiens
Database: CollecTRI
Content: signed transcription factor to target gene interactions collected from curated and text-mined resources

Targets with no sign in the literature, counted as activated by default (3):
- FGFR1 (fibroblast growth factor receptor 1): ExTRI; PMID 20130956
- KRT14 (keratin 14): ExTRI; PMID 20130956
- KRT9 (keratin 9): ExTRI; PMID 20130956
